Caption: MAPK and NFκB signaling pathways. The MAPK pathway is activated in vitro by Ras or Raf and the phosphorylation of MAPKinase (P-MAPK) is observed to indicate activation of the pathway. The NFκB pathway is activated byTRAF6, NIK, or MEKK1, and the phosphorylation of IκB (P-IκB) is observed to indicate activation of the pathway.
Paper: In Vitro Signaling by MAPK and NFκB Pathways Inhibited by Yersinia YopJ. Sohini Mukherjee, et al. Methods Enzymol. ;438:343-353. PMC3432501, Figure 24.1
Pathway figure: MAPK and NFKB signaling pathways
